MNXR189405: 2-Quinolinecarboxylic acid:acceptor 4-oxidoreductase (hydroxylating)

Reaction: AH2 (MNXM1102421) + kynurenate (MNXM1113) = A (MNXM35) + quinaldate (MNXM4797) + H2O (WATER)
Not balanced or not checked.
Compounds:
- AH2 (MNXM1102421; seedM:cpd11610)
- kynurenate (MNXM1113; chebi:58454), C10H6NO3, charge -1, SMILES O=C([O-])C1=NC2=C(C=CC=C2)C(O)=C1
- A (MNXM35; chebi:13193), H4*, charge 0, SMILES [H][*]([H])([H])[H]
- quinaldate (MNXM4797; chebi:19775), C10H6NO2, charge -1, SMILES O=C([O-])C1=NC2=C(C=CC=C2)C=C1
- H2O (WATER; mnx:WATER), H2O, charge 0, SMILES [H]O[H]
EC numbers: 1.3.99.18 (quinaldate 4-oxidoreductase)

The same reaction in each source database:
- ModelSEED rxn06457 (2-Quinolinecarboxylic acid:acceptor 4-oxidoreductase (hydroxylating); R03687): H2O + Quinaldate + A = Kynurenate + AH2
